PKC zeta
Mus musculus, Phospho.ELM

Substrates and sites (1):
- Rela (Rela proto-oncogene, NFKB subunit): S311 KRKRTYETFKSIMKKSPFNGP; PMID 12881425
